KU-32 compound
Rattus norvegicus, Comparative Toxicogenomics Database, MeSH C581040

Interactions in context:
- KU-32 compound inhibits the reaction [Glucose results in decreased expression of HSPA12A protein] (PMID 22413817)
- KU-32 compound inhibits the reaction [Glucose results in decreased expression of HSPA9 protein] (PMID 22413817)
- KU-32 compound inhibits the reaction [NRG1 protein results in decreased expression of MPZ protein] (PMID 20711301)
- KU-32 compound inhibits the reaction [Glucose results in decreased expression of SOD2 protein] (PMID 22413817)

Effects on cell and tissue processes:
- KU-32 compound inhibits the reaction [Glucose results in increased cell population proliferation], in Ganglia, Spinal, Cells, Cultured (PMID 20711301)
- KU-32 compound inhibits the reaction [NRG1 protein results in decreased myelination], in Ganglia, Spinal, Cells, Cultured (PMID 20711301)
- KU-32 compound inhibits the reaction [Glucose results in increased superoxide anion generation], in Embryo, Mammalian, Sensory Receptor Cells, Cells, Cultured, Mitochondria (PMID 22413817)
- KU-32 compound inhibits the reaction [Glucose results in decreased translation], in Embryo, Mammalian, Sensory Receptor Cells, Cells, Cultured (PMID 22413817)
